HSP90 involvement in TGFB signaling cascade
HSP90 Inhibition and Modulation of the Proteome: Therapeutical Implications for Idiopathic Pulmonary Fibrosis (IPF). Ruben Manuel Luciano Colunga Biancatelli, et al. Int J Mol Sci. 2020 Aug;21(15):5286. PMC7432830, F4

Schematic representation of HSP90 involvement in TGF-β signaling cascade. HSP90 plays a crucial role at various levels of the pathogenic pathway of IPF. It stabilizes TGF-β receptor, negatively regulates Raf, preserve ERK from degradation with its binding with HSP90-CDC37 complex and modulates nuclear localization of phospho-Smad4.

Possible Homo sapiens genes, matched automatically to the figure's text: SMAD2, SMAD3, SMAD4
